# GM2
KEGG glycan G00109
Also called: Ganglioside; (Gal)1 (GalNAc)1 (Glc)1 (Neu5Ac)1 (Cer)1

Properties:
  Mass: 818.7 (Cer)
  Composition: (Gal)1 (GalNAc)1 (Glc)1 (Neu5Ac)1 (Cer)1

Pathways:
  Glycosphingolipid biosynthesis - ganglio series (map00604)
  Metabolic pathways (map01100)

Networks:
  Sphingolipid degradation (nt06014)
  Lysosome (nt06551)

Classification:
  Lipids > SP  Sphingolipids > SP06 Acidic glycosphingolipids > SP0601 Gangliosides
  Glycan epitopes [br08111.html]
  Cancer-associated carbohydrates [br08441.html] > Glycosphingolipid

Comment:
  Same as: C04884

Cross-references:
  CCSD:
  633 634 2262 2553 3593 5156 5659 6838 6883 7530 7874 8106 8139 8272 9319 9912 9984 10292 10991 11324 11388 11570 13635 14441 14490 14564 14866 16222 16366 16536 17021 17089 17099 17690 17744 18831 18916 18922 18924 18928 18938 18948 19180 19361 19363 20309 20351 20357 20464 20956 20986 21349 21510 21711 21808 22056 22085 22203 22218 22661 23029 23662 23840 23859 23869 23887 23909 23942 24238 24645 24774 24961 24992 25135 25281 25355 25409 25447 25526 25541 25551 25586 25914 25923 25941 25946 25957 25984 26015 26026 26142 26274 26740 26750 26923 27236 27243 27254 27327 27388 27468 27671 28547 28566 28588 28795 29149 29474 29952 29961 29994 30640 30645 30897 30927 32036 32065 32083 32103 32557 32584 32676 32683 32703 32746 32755 32763 32788 32895 33346 33636 33650 33679 33943 34658 34669 34682 34690 34696 34748 34812 34820 34858 34887 34894 34902 34907 34929 34933 35034 35155 35297 35310 35319 35337 35354 35361 35366 35385 35405 35410 35420 35433 35475 35521 35541 35554 35566 35574 35586 35602 35608 35628 35657 35707 35788 35799 35830 35928 35998 36108 36143 36175 36347 36386 36658 36821 36865 36889 36896 36902 36928 36978 37022 37057 37218 37256 37278 37340 37617 37639 38078 38082 38115 38332 38380 38407 38631 39201 39372 39388 39430 40327 40450 40731 40748 41008 41102 41190 41884 42045 42141 42580 42734 42958 43026 43430 43432 43463 43573 44043 44070 44087 44222 44425 44500 44544 44807 44883 44940 44963 45134 45142 45156 45294 45311 45357 45721 45857 46032 46035 46059 46176 46263 46446 46523 46524 46525 46527 46563 46842 46864 46922 46987 47176 47329 47332 47376 47394 47407 47428 47699 47851 48210 48354 48365 48378 48381 48413 48417 48422 48519 48536 48899 48905 48927 49455 49499 50138 50146 50158 50189 50207 50211 50259 50263 50699 50794
  GlyTouCan: G79389NT
  LIPIDMAPS: LMSP0601AM00
  JCGGDB: JCGG-STR004355
  GlycoEpitope: EP0051 EP0301 EP0311

References:
  Ideo H et al. Galectin-4 binds to sulfated glycosphingolipids and carcinoembryonic antigen in patches on the cell surface of human colon adenocarcinoma cells. J Biol Chem 280:4730-7 (2005) PMID:15546874
